Rnasel: innate immunity interactions
Curated in InnateDB. Organism: Mus musculus.

Elavl1 interacts with Rnasel (physical association; Rnasel rna). coimmunoprecipitation, skeletal muscle myoblast, myoblast cell line, PMID 17237228